A KEGG ortholog group

Name of this ortholog: chlorosome envelope protein C
KEGG ortholog K08947
Symbol: csmC
